SynGO synapse annotation of Homer1
Organism: Rattus norvegicus
Type: Gene Ontology causal activity model
Rationale: Fig.4: "A Dyn3-Homer-Shank Protein Complex Couples the EZ and the PSD" - "To further test this model, we took advantage of Homer1a, a naturally occurring activity-induced isoform of Homer that lacks its C-terminal coiled-coil domain (Sala et al., 2003). Expression of Homer1a caused a marked increase in the fraction of synapses lacking a postsynaptic EZ (percent EZ-negative synapses: control, 8.4 ± 1.8%, n = 134; Homer1a, 38.7 ± 2.6%, n = 37; Figure 4G), that was quantitatively similar to that observed upon expression of Dyn3-PRD or Dyn3-P800L (Figure 4F). Next, we tested whether the dynamin-3/Homer-dependent localization of the EZ required Homer binding to Shank. Indeed, expression of either a C-terminal fragment of Shank that binds Homer (Shank C-term) or a full-length Shank mutant lacking four amino acids required for Homer binding (ShankΔPLEF) (Sala et al., 2001; Sala et al., 2003) likewise resulted in a significant loss of PSD-associated clathrin puncta (percent EZ-negative synapses: Shank C-term, 43.7 ± 3.6%, n = 12; ShankΔPLEF, 36.8 ± 6.3%, n = 21; p < 0.001 relative to control, t-test; Figure 4G). Thus, a linear sequence of protein-protein interactions involving Shank, Homer, and dynamin-3 is required to localize EZ to the lateral margins of the PSD." 20/01/2021 Dnyanada: Q9Z214 (HOMER1_RAT) was chosen on the basis of the biological system in which the experiment was conducted as the species of the overexpressed HOMER1b/c construct could not be retrieved.. Experimental description: - "Hippocampal neuron cultures were prepared from E18 rat embryos ..." - Species of over-expressed HOMER1b/c is not stated in the publication. The authors were contacted for additional information (dd 16/3/2018, [e-mail address]). Answer:
Gene products: Homer1

Annotated activities:
1. structural constituent of postsynapse, enabled by Homer1 [PMID 17880892]
   occurs in: glutamatergic synapse (part of hippocampal formation) [PMID 17880892]